Type: synthetic organic

Targets:
1. cyclic GMP-AMP synthase [CGAS] (inhibitor, inhibition; pIC50 5.6; human; PMID 37666112)
2. cyclic GMP-AMP synthase [Cgas] (inhibitor, inhibition; pIC50 5.8; mouse; PMID 37666112)

Ligand: compound 20 [PMID: 37666112]